Type: protein
Organism: Homo sapiens

Curated causal relations that act on it:
GPR132 (Probable G protein-coupled receptor 132) up-regulates the activity of [this protein] by binding.
  Evidence (PMID 33886554; Homo sapiens, HEK-293A cell; Subtype(s): Gi1; Source: Lambert; Cell line: HEK293 (Lambert); % of 1' G protein subtype (GproteinDb merged): 100%): Using this threshold G protein coupling was detected for 22 of the 48 receptors and 48 of the 240 pairings in our sample (Fig 3; S1 File). We detected constitutive coupling of 18 receptors to Gi1, 8 receptors to Gs, 6 receptors to Gq, 7 receptors to G13, and 9 receptors to G15. Of the 22 profiled receptors 11 are annotated for G protein coupling in the IUPHAR Guide to Pharmacology (GtoPdb), and within this set there was excellent agreement between our results and annotated coupling

GPR139 (Probable G protein-coupled receptor 139) up-regulates the activity of [this protein] by binding.
  Evidence (PMID 33886554; Homo sapiens, cementum; Subtype(s): Gi1; Source: Lambert; Cell line: HEK293 (Lambert); % of 1' G protein subtype (GproteinDb merged): 100%): Using this threshold G protein coupling was detected for 22 of the 48 receptors and 48 of the 240 pairings in our sample (Fig 3; S1 File). We detected constitutive coupling of 18 receptors to Gi1, 8 receptors to Gs, 6 receptors to Gq, 7 receptors to G13, and 9 receptors to G15. Of the 22 profiled receptors 11 are annotated for G protein coupling in the IUPHAR Guide to Pharmacology (GtoPdb), and within this set there was excellent agreement between our results and annotated coupling

GPR17 (Uracil nucleotide/cysteinyl leukotriene receptor) up-regulates the activity of [this protein] by binding.
  Evidence (PMID 31160049; Homo sapiens, HEK-293A cell; GPCR-Ga dataset): Here we systematically quantified ligand-induced interactions between 148 GPCRs and all 11 unique G alpha subunit C-termini. For each receptor, we probed chimeric G alpha subunit activation via a transforming growth factor-alpha (TGF alpha) shedding response in HEK293 cells lacking endogenous Gq/11- and G12/13- signaling.   We defined positive coupling if any member of the subfamily scored LogRAi ≥ -1 and negative coupling if all of the members scored LogRAi < -1 (Figure 3A-B). ROC analysis gives AUC = 0.78 (Figure S4A) when considering high-confidence known coupling data and suggested a threshold of LogRAi ≥ -1.0 for defining true couplings.   The score associated to this interaction has a LogRAi ≥ -1.0.

GPR174 (Probable G protein-coupled receptor 174) up-regulates the activity of [this protein] by binding.
  Evidence (PMID 33886554; Homo sapiens, HBL-9 cell; Subtype(s): Gi1; Source: Lambert; Cell line: HEK293 (Lambert); % of 1' G protein subtype (GproteinDb merged): 12%): Using this threshold G protein coupling was detected for 22 of the 48 receptors and 48 of the 240 pairings in our sample (Fig 3; S1 File). We detected constitutive coupling of 18 receptors to Gi1, 8 receptors to Gs, 6 receptors to Gq, 7 receptors to G13, and 9 receptors to G15. Of the 22 profiled receptors 11 are annotated for G protein coupling in the IUPHAR Guide to Pharmacology (GtoPdb), and within this set there was excellent agreement between our results and annotated coupling

GPR183 (G protein-coupled receptor 183) up-regulates the activity of [this protein] by binding.
  Evidence (PMID 31160049; Homo sapiens, HEK-293A cell; GPCR-Ga dataset): Here we systematically quantified ligand-induced interactions between 148 GPCRs and all 11 unique G alpha subunit C-termini. For each receptor, we probed chimeric G alpha subunit activation via a transforming growth factor-alpha (TGF alpha) shedding response in HEK293 cells lacking endogenous Gq/11- and G12/13- signaling.   We defined positive coupling if any member of the subfamily scored LogRAi ≥ -1 and negative coupling if all of the members scored LogRAi < -1 (Figure 3A-B). ROC analysis gives AUC = 0.78 (Figure S4A) when considering high-confidence known coupling data and suggested a threshold of LogRAi ≥ -1.0 for defining true couplings.   The score associated to this interaction has a LogRAi ≥ -1.0.
  Evidence (PMID 35302493; Homo sapiens, HEK-293A cell; Subtype(s): Gi1; Source: Bouvier; Cell line: HEK293T (Bouvier); % of 1' G protein subtype (GproteinDb merged): 98%): This study describes the development and validation of a genetically encoded ebBRET-based biosensor platform allowing live-cell mapping of GPCR-G protein coupling preferences covering 12 heterotrimeric G proteins. Profiling of 100 therapeutically relevant human GPCRs resulted in 1500 pathway-specific concentration-response curves and revealed a great diversity of coupling profiles ranging from exquisite selectivity to broad promiscuity.In our dataset, which is the first using unmodified GPCRs and Gα proteins (except for Gs), 29% of the receptors coupled to only one family, whereas others displayed more promiscuity by coupling to 2, 3, or 4 families (36%, 25%, and 10%, respectively).

GPR20 (G protein-coupled receptor 20) up-regulates the activity of [this protein] by binding.
  Evidence (PMID 33886554; Homo sapiens, Kobayashi cell; Subtype(s): Gi1; Source: Lambert; Cell line: HEK293 (Lambert); % of 1' G protein subtype (GproteinDb merged): 100%): Using this threshold G protein coupling was detected for 22 of the 48 receptors and 48 of the 240 pairings in our sample (Fig 3; S1 File). We detected constitutive coupling of 18 receptors to Gi1, 8 receptors to Gs, 6 receptors to Gq, 7 receptors to G13, and 9 receptors to G15. Of the 22 profiled receptors 11 are annotated for G protein coupling in the IUPHAR Guide to Pharmacology (GtoPdb), and within this set there was excellent agreement between our results and annotated coupling

GPR22 (G protein-coupled receptor 22) up-regulates the activity of [this protein] by binding.
  Evidence (PMID 33886554; Homo sapiens, Morris hepatoma 7800C1 cell; Subtype(s): Gi1; Source: Lambert; Cell line: HEK293 (Lambert); % of 1' G protein subtype (GproteinDb merged): 100%): Using this threshold G protein coupling was detected for 22 of the 48 receptors and 48 of the 240 pairings in our sample (Fig 3; S1 File). We detected constitutive coupling of 18 receptors to Gi1, 8 receptors to Gs, 6 receptors to Gq, 7 receptors to G13, and 9 receptors to G15. Of the 22 profiled receptors 11 are annotated for G protein coupling in the IUPHAR Guide to Pharmacology (GtoPdb), and within this set there was excellent agreement between our results and annotated coupling

GPR25 (C-X-C chemokine receptor GPR25) up-regulates the activity of [this protein] by binding.
  Evidence (PMID 29727602; Homo sapiens): GPR25 is expressed in human memory T-cells and NK-cells and identified as a primary causal gene associated with autoimmune  Within the class A GPCR family, GPR25 shares a relatively high degree of amino acid sequence identity (29e34%) with vertebrate Apelin receptor (APLNR) diseases revealed by cis-eQTL mapping based on a genome-wide association study (GWAS).
  Evidence (PMID 33886554; Homo sapiens, feather vane; Subtype(s): Gi1; Source: Lambert; Cell line: HEK293 (Lambert); % of 1' G protein subtype (GproteinDb merged): 100%): Using this threshold G protein coupling was detected for 22 of the 48 receptors and 48 of the 240 pairings in our sample (Fig 3; S1 File). We detected constitutive coupling of 18 receptors to Gi1, 8 receptors to Gs, 6 receptors to Gq, 7 receptors to G13, and 9 receptors to G15. Of the 22 profiled receptors 11 are annotated for G protein coupling in the IUPHAR Guide to Pharmacology (GtoPdb), and within this set there was excellent agreement between our results and annotated coupling

GPR26 (G protein-coupled receptor 26) up-regulates the activity of [this protein] by binding.
  Evidence (PMID 33886554; Homo sapiens, LLC-PK-1-GR101 cell; Subtype(s): Gi1; Source: Lambert; Cell line: HEK293 (Lambert); % of 1' G protein subtype (GproteinDb merged): 63%): Using this threshold G protein coupling was detected for 22 of the 48 receptors and 48 of the 240 pairings in our sample (Fig 3; S1 File). We detected constitutive coupling of 18 receptors to Gi1, 8 receptors to Gs, 6 receptors to Gq, 7 receptors to G13, and 9 receptors to G15. Of the 22 profiled receptors 11 are annotated for G protein coupling in the IUPHAR Guide to Pharmacology (GtoPdb), and within this set there was excellent agreement between our results and annotated coupling

GPR32 (Probable G protein-coupled receptor 32) up-regulates the activity of [this protein] by binding.
  Evidence (PMID 33886554; Homo sapiens, culture condition:(R)-cysteate-grown cell; Subtype(s): Gi1; Source: Lambert; Cell line: HEK293 (Lambert); % of 1' G protein subtype (GproteinDb merged): 100%): Using this threshold G protein coupling was detected for 22 of the 48 receptors and 48 of the 240 pairings in our sample (Fig 3; S1 File). We detected constitutive coupling of 18 receptors to Gi1, 8 receptors to Gs, 6 receptors to Gq, 7 receptors to G13, and 9 receptors to G15. Of the 22 profiled receptors 11 are annotated for G protein coupling in the IUPHAR Guide to Pharmacology (GtoPdb), and within this set there was excellent agreement between our results and annotated coupling

GPR34 (Probable G protein-coupled receptor 34) up-regulates the activity of [this protein] by binding.
  Evidence (PMID 33886554; Homo sapiens, alveolar wall; Subtype(s): Gi1; Source: Lambert; Cell line: HEK293 (Lambert); % of 1' G protein subtype (GproteinDb merged): 100%): Using this threshold G protein coupling was detected for 22 of the 48 receptors and 48 of the 240 pairings in our sample (Fig 3; S1 File). We detected constitutive coupling of 18 receptors to Gi1, 8 receptors to Gs, 6 receptors to Gq, 7 receptors to G13, and 9 receptors to G15. Of the 22 profiled receptors 11 are annotated for G protein coupling in the IUPHAR Guide to Pharmacology (GtoPdb), and within this set there was excellent agreement between our results and annotated coupling
  Evidence (PMID 31160049; Homo sapiens, HEK-293A cell; GPCR-Ga dataset): Here we systematically quantified ligand-induced interactions between 148 GPCRs and all 11 unique G alpha subunit C-termini. For each receptor, we probed chimeric G alpha subunit activation via a transforming growth factor-alpha (TGF alpha) shedding response in HEK293 cells lacking endogenous Gq/11- and G12/13- signaling.   We defined positive coupling if any member of the subfamily scored LogRAi ≥ -1 and negative coupling if all of the members scored LogRAi < -1 (Figure 3A-B). ROC analysis gives AUC = 0.78 (Figure S4A) when considering high-confidence known coupling data and suggested a threshold of LogRAi ≥ -1.0 for defining true couplings.   The score associated to this interaction has a LogRAi ≥ -1.0.

GPR35 (G protein-coupled receptor 35) up-regulates the activity of [this protein] by binding.
  Evidence (PMID 31160049; Homo sapiens, HEK-293A cell; GPCR-Ga dataset): Here we systematically quantified ligand-induced interactions between 148 GPCRs and all 11 unique G alpha subunit C-termini. For each receptor, we probed chimeric G alpha subunit activation via a transforming growth factor-alpha (TGF alpha) shedding response in HEK293 cells lacking endogenous Gq/11- and G12/13- signaling.   We defined positive coupling if any member of the subfamily scored LogRAi ≥ -1 and negative coupling if all of the members scored LogRAi < -1 (Figure 3A-B). ROC analysis gives AUC = 0.78 (Figure S4A) when considering high-confidence known coupling data and suggested a threshold of LogRAi ≥ -1.0 for defining true couplings.   The score associated to this interaction has a LogRAi ≥ -1.0.

GPR39 (G protein-coupled receptor 39) up-regulates the activity of [this protein] by binding.
  Evidence (PMID 35302493; Homo sapiens, HEK-293A cell; Subtype(s): Gi1; Source: Bouvier; Cell line: HEK293T (Bouvier); % of 1' G protein subtype (GproteinDb merged): 77%): This study describes the development and validation of a genetically encoded ebBRET-based biosensor platform allowing live-cell mapping of GPCR-G protein coupling preferences covering 12 heterotrimeric G proteins. Profiling of 100 therapeutically relevant human GPCRs resulted in 1500 pathway-specific concentration-response curves and revealed a great diversity of coupling profiles ranging from exquisite selectivity to broad promiscuity.In our dataset, which is the first using unmodified GPCRs and Gα proteins (except for Gs), 29% of the receptors coupled to only one family, whereas others displayed more promiscuity by coupling to 2, 3, or 4 families (36%, 25%, and 10%, respectively).

GPR4 (G protein-coupled receptor 4) up-regulates the activity of [this protein] by binding.
  Evidence (PMID 33886554; Homo sapiens, HEK-293A cell; Subtype(s): Gi1; Source: Bouvier, Lambert; Cell line: HEK293T (Bouvier); HEK293 (Lambert); % of 1' G protein subtype (GproteinDb merged): 57%)

GPR62 (G protein-coupled receptor 62) up-regulates the activity of [this protein] by binding.
  Evidence (PMID 33886554; Homo sapiens, KE-37 cell; Subtype(s): Gi1; Source: Lambert; Cell line: HEK293 (Lambert); % of 1' G protein subtype (GproteinDb merged): 92%): Using this threshold G protein coupling was detected for 22 of the 48 receptors and 48 of the 240 pairings in our sample (Fig 3; S1 File). We detected constitutive coupling of 18 receptors to Gi1, 8 receptors to Gs, 6 receptors to Gq, 7 receptors to G13, and 9 receptors to G15. Of the 22 profiled receptors 11 are annotated for G protein coupling in the IUPHAR Guide to Pharmacology (GtoPdb), and within this set there was excellent agreement between our results and annotated coupling

GPR65 (G protein-coupled receptor 65) up-regulates the activity of [this protein] by binding.
  Evidence (PMID 27287411; Homo sapiens): GPR65 is playing a critical role in phagocytic cells that require high levels of V-ATPase activity to maintain phagosomal and lysosomal pH, and this activity aids in the direct clearance of enteric pathogens.
  Evidence (PMID 33886554; Homo sapiens, INER-51 cell; Subtype(s): Gi1; Source: Lambert; Cell line: HEK293 (Lambert); % of 1' G protein subtype (GproteinDb merged): 14%): Using this threshold G protein coupling was detected for 22 of the 48 receptors and 48 of the 240 pairings in our sample (Fig 3; S1 File). We detected constitutive coupling of 18 receptors to Gi1, 8 receptors to Gs, 6 receptors to Gq, 7 receptors to G13, and 9 receptors to G15. Of the 22 profiled receptors 11 are annotated for G protein coupling in the IUPHAR Guide to Pharmacology (GtoPdb), and within this set there was excellent agreement between our results and annotated coupling

GPR68 (G protein-coupled receptor 68) up-regulates the activity of [this protein] by binding.
  Evidence (PMID 33886554; Homo sapiens, HEK-293A cell; Subtype(s): Gi1; Source: Bouvier, Lambert; Cell line: HEK293T (Bouvier); HEK293 (Lambert); % of 1' G protein subtype (GproteinDb merged): 64%)
  Evidence (PMID 35302493; Homo sapiens, HEK-293A cell; Subtype(s): Gi1; Source: Bouvier, Lambert; Cell line: HEK293T (Bouvier); HEK293 (Lambert); % of 1' G protein subtype (GproteinDb merged): 64%): This study describes the development and validation of a genetically encoded ebBRET-based biosensor platform allowing live-cell mapping of GPCR-G protein coupling preferences covering 12 heterotrimeric G proteins. Profiling of 100 therapeutically relevant human GPCRs resulted in 1500 pathway-specific concentration-response curves and revealed a great diversity of coupling profiles ranging from exquisite selectivity to broad promiscuity.In our dataset, which is the first using unmodified GPCRs and Gα proteins (except for Gs), 29% of the receptors coupled to only one family, whereas others displayed more promiscuity by coupling to 2, 3, or 4 families (36%, 25%, and 10%, respectively).

GPR75 (Probable G protein-coupled receptor 75) up-regulates the activity of [this protein] by binding.
  Evidence (PMID 33886554; Homo sapiens, A-2780 cell; Subtype(s): Gi1; Source: Lambert; Cell line: HEK293 (Lambert); % of 1' G protein subtype (GproteinDb merged): 100%): Using this threshold G protein coupling was detected for 22 of the 48 receptors and 48 of the 240 pairings in our sample (Fig 3; S1 File). We detected constitutive coupling of 18 receptors to Gi1, 8 receptors to Gs, 6 receptors to Gq, 7 receptors to G13, and 9 receptors to G15. Of the 22 profiled receptors 11 are annotated for G protein coupling in the IUPHAR Guide to Pharmacology (GtoPdb), and within this set there was excellent agreement between our results and annotated coupling

GPR82 (Probable G protein-coupled receptor 82) up-regulates the activity of [this protein] by binding.
  Evidence (PMID 33886554; Homo sapiens, ACH-2 cell; Subtype(s): Gi1; Source: Lambert; Cell line: HEK293 (Lambert); % of 1' G protein subtype (GproteinDb merged): 100%): Using this threshold G protein coupling was detected for 22 of the 48 receptors and 48 of the 240 pairings in our sample (Fig 3; S1 File). We detected constitutive coupling of 18 receptors to Gi1, 8 receptors to Gs, 6 receptors to Gq, 7 receptors to G13, and 9 receptors to G15. Of the 22 profiled receptors 11 are annotated for G protein coupling in the IUPHAR Guide to Pharmacology (GtoPdb), and within this set there was excellent agreement between our results and annotated coupling

GPR84 (G protein-coupled receptor 84) up-regulates the activity of [this protein] by binding.
  Evidence (PMID 35302493; Homo sapiens, HEK-293A cell; Subtype(s): Gi1; Source: Bouvier; Cell line: HEK293T (Bouvier); % of 1' G protein subtype (GproteinDb merged): 88%): This study describes the development and validation of a genetically encoded ebBRET-based biosensor platform allowing live-cell mapping of GPCR-G protein coupling preferences covering 12 heterotrimeric G proteins. Profiling of 100 therapeutically relevant human GPCRs resulted in 1500 pathway-specific concentration-response curves and revealed a great diversity of coupling profiles ranging from exquisite selectivity to broad promiscuity.In our dataset, which is the first using unmodified GPCRs and Gα proteins (except for Gs), 29% of the receptors coupled to only one family, whereas others displayed more promiscuity by coupling to 2, 3, or 4 families (36%, 25%, and 10%, respectively).
  Evidence (PMID 31160049; Homo sapiens, HEK-293A cell; GPCR-Ga dataset): Here we systematically quantified ligand-induced interactions between 148 GPCRs and all 11 unique G alpha subunit C-termini. For each receptor, we probed chimeric G alpha subunit activation via a transforming growth factor-alpha (TGF alpha) shedding response in HEK293 cells lacking endogenous Gq/11- and G12/13- signaling.   We defined positive coupling if any member of the subfamily scored LogRAi ≥ -1 and negative coupling if all of the members scored LogRAi < -1 (Figure 3A-B). ROC analysis gives AUC = 0.78 (Figure S4A) when considering high-confidence known coupling data and suggested a threshold of LogRAi ≥ -1.0 for defining true couplings.   The score associated to this interaction has a LogRAi ≥ -1.0.

GPR87 (G protein-coupled receptor 87) up-regulates the activity of [this protein] by binding.
  Evidence (PMID 33886554; Homo sapiens, NCI-H1299 cell; Subtype(s): Gi1; Source: Lambert; Cell line: HEK293 (Lambert); % of 1' G protein subtype (GproteinDb merged): 100%): Using this threshold G protein coupling was detected for 22 of the 48 receptors and 48 of the 240 pairings in our sample (Fig 3; S1 File). We detected constitutive coupling of 18 receptors to Gi1, 8 receptors to Gs, 6 receptors to Gq, 7 receptors to G13, and 9 receptors to G15. Of the 22 profiled receptors 11 are annotated for G protein coupling in the IUPHAR Guide to Pharmacology (GtoPdb), and within this set there was excellent agreement between our results and annotated coupling

GPR88 (G protein-coupled receptor 88) up-regulates the activity of [this protein] by binding.
  Evidence (PMID 33886554; Homo sapiens, K-562adr cell; Subtype(s): Gi1; Source: Lambert; Cell line: HEK293 (Lambert); % of 1' G protein subtype (GproteinDb merged): 100%): Using this threshold G protein coupling was detected for 22 of the 48 receptors and 48 of the 240 pairings in our sample (Fig 3; S1 File). We detected constitutive coupling of 18 receptors to Gi1, 8 receptors to Gs, 6 receptors to Gq, 7 receptors to G13, and 9 receptors to G15. Of the 22 profiled receptors 11 are annotated for G protein coupling in the IUPHAR Guide to Pharmacology (GtoPdb), and within this set there was excellent agreement between our results and annotated coupling

GRM2 (Metabotropic glutamate receptor 2) up-regulates the activity of [this protein] by binding.
  Evidence (PMID 35302493; Homo sapiens, HEK-293A cell; Subtype(s): Gi1; Source: Bouvier; Cell line: HEK293T (Bouvier); % of 1' G protein subtype (GproteinDb merged): 100%): This study describes the development and validation of a genetically encoded ebBRET-based biosensor platform allowing live-cell mapping of GPCR-G protein coupling preferences covering 12 heterotrimeric G proteins. Profiling of 100 therapeutically relevant human GPCRs resulted in 1500 pathway-specific concentration-response curves and revealed a great diversity of coupling profiles ranging from exquisite selectivity to broad promiscuity.In our dataset, which is the first using unmodified GPCRs and Gα proteins (except for Gs), 29% of the receptors coupled to only one family, whereas others displayed more promiscuity by coupling to 2, 3, or 4 families (36%, 25%, and 10%, respectively).

GRM4 (Metabotropic glutamate receptor 4) up-regulates the activity of [this protein] by binding.
  Evidence (PMID 35302493; Homo sapiens, HEK-293A cell; Subtype(s): Gi1; Source: Bouvier; Cell line: HEK293T (Bouvier); % of 1' G protein subtype (GproteinDb merged): 87%): This study describes the development and validation of a genetically encoded ebBRET-based biosensor platform allowing live-cell mapping of GPCR-G protein coupling preferences covering 12 heterotrimeric G proteins. Profiling of 100 therapeutically relevant human GPCRs resulted in 1500 pathway-specific concentration-response curves and revealed a great diversity of coupling profiles ranging from exquisite selectivity to broad promiscuity.In our dataset, which is the first using unmodified GPCRs and Gα proteins (except for Gs), 29% of the receptors coupled to only one family, whereas others displayed more promiscuity by coupling to 2, 3, or 4 families (36%, 25%, and 10%, respectively).

GRM5 (Metabotropic glutamate receptor 5) up-regulates the activity of [this protein] by binding.
  Evidence (PMID 35302493; Homo sapiens, HEK-293A cell; Subtype(s): Gi1; Source: Bouvier; Cell line: HEK293T (Bouvier); % of 1' G protein subtype (GproteinDb merged): 91%): This study describes the development and validation of a genetically encoded ebBRET-based biosensor platform allowing live-cell mapping of GPCR-G protein coupling preferences covering 12 heterotrimeric G proteins. Profiling of 100 therapeutically relevant human GPCRs resulted in 1500 pathway-specific concentration-response curves and revealed a great diversity of coupling profiles ranging from exquisite selectivity to broad promiscuity.In our dataset, which is the first using unmodified GPCRs and Gα proteins (except for Gs), 29% of the receptors coupled to only one family, whereas others displayed more promiscuity by coupling to 2, 3, or 4 families (36%, 25%, and 10%, respectively).

GRM6 (Metabotropic glutamate receptor 6) up-regulates the activity of [this protein] by binding.
  Evidence (PMID 35302493; Homo sapiens, HEK-293A cell; Subtype(s): Gi1; Source: Bouvier; Cell line: HEK293T (Bouvier); % of 1' G protein subtype (GproteinDb merged): 94%): This study describes the development and validation of a genetically encoded ebBRET-based biosensor platform allowing live-cell mapping of GPCR-G protein coupling preferences covering 12 heterotrimeric G proteins. Profiling of 100 therapeutically relevant human GPCRs resulted in 1500 pathway-specific concentration-response curves and revealed a great diversity of coupling profiles ranging from exquisite selectivity to broad promiscuity.In our dataset, which is the first using unmodified GPCRs and Gα proteins (except for Gs), 29% of the receptors coupled to only one family, whereas others displayed more promiscuity by coupling to 2, 3, or 4 families (36%, 25%, and 10%, respectively).

GRM8 (Metabotropic glutamate receptor 8) up-regulates the activity of [this protein] by binding.
  Evidence (PMID 35302493; Homo sapiens, HEK-293A cell; Subtype(s): Gi1; Source: Bouvier; Cell line: HEK293T (Bouvier); % of 1' G protein subtype (GproteinDb merged): 100%): This study describes the development and validation of a genetically encoded ebBRET-based biosensor platform allowing live-cell mapping of GPCR-G protein coupling preferences covering 12 heterotrimeric G proteins. Profiling of 100 therapeutically relevant human GPCRs resulted in 1500 pathway-specific concentration-response curves and revealed a great diversity of coupling profiles ranging from exquisite selectivity to broad promiscuity.In our dataset, which is the first using unmodified GPCRs and Gα proteins (except for Gs), 29% of the receptors coupled to only one family, whereas others displayed more promiscuity by coupling to 2, 3, or 4 families (36%, 25%, and 10%, respectively).

GRPR (Gastrin-releasing peptide receptor) up-regulates the activity of [this protein] by binding.
  Evidence (PMID 31160049; Homo sapiens, HEK-293A cell; GPCR-Ga dataset): Here we systematically quantified ligand-induced interactions between 148 GPCRs and all 11 unique G alpha subunit C-termini. For each receptor, we probed chimeric G alpha subunit activation via a transforming growth factor-alpha (TGF alpha) shedding response in HEK293 cells lacking endogenous Gq/11- and G12/13- signaling.   We defined positive coupling if any member of the subfamily scored LogRAi ≥ -1 and negative coupling if all of the members scored LogRAi < -1 (Figure 3A-B). ROC analysis gives AUC = 0.78 (Figure S4A) when considering high-confidence known coupling data and suggested a threshold of LogRAi ≥ -1.0 for defining true couplings.   The score associated to this interaction has a LogRAi ≥ -1.0.

HCAR2 (Hydroxycarboxylic acid receptor 2) up-regulates the activity of [this protein] by binding.
  Evidence (PMID 35302493; Homo sapiens, HEK-293A cell; Subtype(s): Gi1; Source: Bouvier, Lambert; Cell line: HEK293T (Bouvier); HEK293 (Lambert); % of 1' G protein subtype (GproteinDb merged): 100%): This study describes the development and validation of a genetically encoded ebBRET-based biosensor platform allowing live-cell mapping of GPCR-G protein coupling preferences covering 12 heterotrimeric G proteins. Profiling of 100 therapeutically relevant human GPCRs resulted in 1500 pathway-specific concentration-response curves and revealed a great diversity of coupling profiles ranging from exquisite selectivity to broad promiscuity.In our dataset, which is the first using unmodified GPCRs and Gα proteins (except for Gs), 29% of the receptors coupled to only one family, whereas others displayed more promiscuity by coupling to 2, 3, or 4 families (36%, 25%, and 10%, respectively).

HCAR3 (Hydroxycarboxylic acid receptor 3) up-regulates the activity of [this protein] by binding.
  Evidence (PMID 35302493; Homo sapiens, HEK-293A cell; Subtype(s): Gi1; Source: Bouvier, Lambert; Cell line: HEK293T (Bouvier); HEK293 (Lambert); % of 1' G protein subtype (GproteinDb merged): 100%): This study describes the development and validation of a genetically encoded ebBRET-based biosensor platform allowing live-cell mapping of GPCR-G protein coupling preferences covering 12 heterotrimeric G proteins. Profiling of 100 therapeutically relevant human GPCRs resulted in 1500 pathway-specific concentration-response curves and revealed a great diversity of coupling profiles ranging from exquisite selectivity to broad promiscuity.In our dataset, which is the first using unmodified GPCRs and Gα proteins (except for Gs), 29% of the receptors coupled to only one family, whereas others displayed more promiscuity by coupling to 2, 3, or 4 families (36%, 25%, and 10%, respectively).

HCRTR1 (Orexin/Hypocretin receptor type 1) up-regulates the activity of [this protein] by binding.
  Evidence (PMID 31160049; Homo sapiens, HEK-293A cell; GPCR-Ga dataset): Here we systematically quantified ligand-induced interactions between 148 GPCRs and all 11 unique G alpha subunit C-termini. For each receptor, we probed chimeric G alpha subunit activation via a transforming growth factor-alpha (TGF alpha) shedding response in HEK293 cells lacking endogenous Gq/11- and G12/13- signaling.   We defined positive coupling if any member of the subfamily scored LogRAi ≥ -1 and negative coupling if all of the members scored LogRAi < -1 (Figure 3A-B). ROC analysis gives AUC = 0.78 (Figure S4A) when considering high-confidence known coupling data and suggested a threshold of LogRAi ≥ -1.0 for defining true couplings.   The score associated to this interaction has a LogRAi ≥ -1.0.

HCRTR2 (Orexin receptor type 2) up-regulates the activity of [this protein] by binding.
  Evidence (PMID 31160049; Homo sapiens; GPCR-Ga dataset): Here we systematically quantified ligand-induced interactions between 148 GPCRs and all 11 unique G alpha subunit C-termini. For each receptor, we probed chimeric G alpha subunit activation via a transforming growth factor-alpha (TGF alpha) shedding response in HEK293 cells lacking endogenous Gq/11- and G12/13- signaling.   We defined positive coupling if any member of the subfamily scored LogRAi ≥ -1 and negative coupling if all of the members scored LogRAi < -1 (Figure 3A-B). ROC analysis gives AUC = 0.78 (Figure S4A) when considering high-confidence known coupling data and suggested a threshold of LogRAi ≥ -1.0 for defining true couplings.   The score associated to this interaction has a LogRAi ≥ -1.0.
  Evidence (PMID 35302493; Homo sapiens, HEK-293A cell; Subtype(s): Gi1; Source: Bouvier; Cell line: HEK293T (Bouvier); % of 1' G protein subtype (GproteinDb merged): 74%): This study describes the development and validation of a genetically encoded ebBRET-based biosensor platform allowing live-cell mapping of GPCR-G protein coupling preferences covering 12 heterotrimeric G proteins. Profiling of 100 therapeutically relevant human GPCRs resulted in 1500 pathway-specific concentration-response curves and revealed a great diversity of coupling profiles ranging from exquisite selectivity to broad promiscuity.In our dataset, which is the first using unmodified GPCRs and Gα proteins (except for Gs), 29% of the receptors coupled to only one family, whereas others displayed more promiscuity by coupling to 2, 3, or 4 families (36%, 25%, and 10%, respectively).

HRH1 (Histamine H1 receptor) up-regulates the activity of [this protein] by binding.
  Evidence (PMID 31142646; Homo sapiens, HEK-293A cell; Subtype(s): Gq; Source: Bouvier, Lambert, Martemyanov; Cell line: HEK293T (Bouvier, Martemyanov); HEK293 (Lambert); % of 1' G protein subtype (GproteinDb merged): 74%): Here, we directly assess coupling between 14 representative GPCRs and 16 Gα subunits, including one wild-type Gα subunit from each of the four families and 12 chimeras with exchanged C termini. We use a sensitive bioluminescence resonance energy transfer (BRET) assay that provides control over both ligand and nucleotide binding, and allows direct comparison across G protein families. We find that the Gs- and Gq-coupled receptors we studied are relatively promiscuous and always couple to some extent to Gi1 heterotrimers. In contrast, Gi-coupled receptors are more selective. Our results with Gα subunit chimeras show that the Gα C terminus is important for coupling selectivity, but no more so than the Gα subunit core.
  Evidence (PMID 35302493; Homo sapiens, HEK-293A cell; Subtype(s): Gi1; Source: Bouvier, Lambert; Cell line: HEK293T (Bouvier); HEK293 (Lambert); % of 1' G protein subtype (GproteinDb merged): 58%): This study describes the development and validation of a genetically encoded ebBRET-based biosensor platform allowing live-cell mapping of GPCR-G protein coupling preferences covering 12 heterotrimeric G proteins. Profiling of 100 therapeutically relevant human GPCRs resulted in 1500 pathway-specific concentration-response curves and revealed a great diversity of coupling profiles ranging from exquisite selectivity to broad promiscuity.In our dataset, which is the first using unmodified GPCRs and Gα proteins (except for Gs), 29% of the receptors coupled to only one family, whereas others displayed more promiscuity by coupling to 2, 3, or 4 families (36%, 25%, and 10%, respectively).
  Evidence (PMID 31160049; Homo sapiens, HEK-293A cell; GPCR-Ga dataset): Here we systematically quantified ligand-induced interactions between 148 GPCRs and all 11 unique G alpha subunit C-termini. For each receptor, we probed chimeric G alpha subunit activation via a transforming growth factor-alpha (TGF alpha) shedding response in HEK293 cells lacking endogenous Gq/11- and G12/13- signaling.   We defined positive coupling if any member of the subfamily scored LogRAi ≥ -1 and negative coupling if all of the members scored LogRAi < -1 (Figure 3A-B). ROC analysis gives AUC = 0.78 (Figure S4A) when considering high-confidence known coupling data and suggested a threshold of LogRAi ≥ -1.0 for defining true couplings.   The score associated to this interaction has a LogRAi ≥ -1.0.

HRH2 (Histamine H2 receptor) up-regulates the activity of [this protein] by binding.
  Evidence (PMID 31142646; Homo sapiens, HEK-293A cell; Subtype(s): GsL; Source: Bouvier, Lambert, Martemyanov; Cell line: HEK293T (Bouvier, Martemyanov); HEK293 (Lambert); % of 1' G protein subtype (GproteinDb merged): 100%): Here, we directly assess coupling between 14 representative GPCRs and 16 Gα subunits, including one wild-type Gα subunit from each of the four families and 12 chimeras with exchanged C termini. We use a sensitive bioluminescence resonance energy transfer (BRET) assay that provides control over both ligand and nucleotide binding, and allows direct comparison across G protein families. We find that the Gs- and Gq-coupled receptors we studied are relatively promiscuous and always couple to some extent to Gi1 heterotrimers. In contrast, Gi-coupled receptors are more selective. Our results with Gα subunit chimeras show that the Gα C terminus is important for coupling selectivity, but no more so than the Gα subunit core.
  Evidence (PMID 31160049; Homo sapiens; GPCR-Ga dataset): Here we systematically quantified ligand-induced interactions between 148 GPCRs and all 11 unique G alpha subunit C-termini. For each receptor, we probed chimeric G alpha subunit activation via a transforming growth factor-alpha (TGF alpha) shedding response in HEK293 cells lacking endogenous Gq/11- and G12/13- signaling.   We defined positive coupling if any member of the subfamily scored LogRAi ≥ -1 and negative coupling if all of the members scored LogRAi < -1 (Figure 3A-B). ROC analysis gives AUC = 0.78 (Figure S4A) when considering high-confidence known coupling data and suggested a threshold of LogRAi ≥ -1.0 for defining true couplings.   The score associated to this interaction has a LogRAi ≥ -1.0.

HRH3 (Histamine H3 receptor) up-regulates the activity of [this protein] by binding.
  Evidence (PMID 31160049; Homo sapiens, HEK-293A cell; GPCR-Ga dataset): Here we systematically quantified ligand-induced interactions between 148 GPCRs and all 11 unique G alpha subunit C-termini. For each receptor, we probed chimeric G alpha subunit activation via a transforming growth factor-alpha (TGF alpha) shedding response in HEK293 cells lacking endogenous Gq/11- and G12/13- signaling.   We defined positive coupling if any member of the subfamily scored LogRAi ≥ -1 and negative coupling if all of the members scored LogRAi < -1 (Figure 3A-B). ROC analysis gives AUC = 0.78 (Figure S4A) when considering high-confidence known coupling data and suggested a threshold of LogRAi ≥ -1.0 for defining true couplings.   The score associated to this interaction has a LogRAi ≥ -1.0.

HRH4 (Histamine H4 receptor) up-regulates the activity of [this protein] by binding.
  Evidence (PMID 31160049; Homo sapiens, HEK-293A cell; GPCR-Ga dataset): Here we systematically quantified ligand-induced interactions between 148 GPCRs and all 11 unique G alpha subunit C-termini. For each receptor, we probed chimeric G alpha subunit activation via a transforming growth factor-alpha (TGF alpha) shedding response in HEK293 cells lacking endogenous Gq/11- and G12/13- signaling.   We defined positive coupling if any member of the subfamily scored LogRAi ≥ -1 and negative coupling if all of the members scored LogRAi < -1 (Figure 3A-B). ROC analysis gives AUC = 0.78 (Figure S4A) when considering high-confidence known coupling data and suggested a threshold of LogRAi ≥ -1.0 for defining true couplings.   The score associated to this interaction has a LogRAi ≥ -1.0.

HTR1A (5-hydroxytryptamine receptor 1A) up-regulates the activity of [this protein] by binding.
  Evidence (PMID 31160049; Homo sapiens, HEK-293A cell; GPCR-Ga dataset): Here we systematically quantified ligand-induced interactions between 148 GPCRs and all 11 unique G alpha subunit C-termini. For each receptor, we probed chimeric G alpha subunit activation via a transforming growth factor-alpha (TGF alpha) shedding response in HEK293 cells lacking endogenous Gq/11- and G12/13- signaling.   We defined positive coupling if any member of the subfamily scored LogRAi ≥ -1 and negative coupling if all of the members scored LogRAi < -1 (Figure 3A-B). ROC analysis gives AUC = 0.78 (Figure S4A) when considering high-confidence known coupling data and suggested a threshold of LogRAi ≥ -1.0 for defining true couplings.   The score associated to this interaction has a LogRAi ≥ -1.0.
  Evidence (PMID 35302493; Homo sapiens, HEK-293A cell; Subtype(s): Gi1; Source: Bouvier; Cell line: HEK293T (Bouvier); % of 1' G protein subtype (GproteinDb merged): 92%): This study describes the development and validation of a genetically encoded ebBRET-based biosensor platform allowing live-cell mapping of GPCR-G protein coupling preferences covering 12 heterotrimeric G proteins. Profiling of 100 therapeutically relevant human GPCRs resulted in 1500 pathway-specific concentration-response curves and revealed a great diversity of coupling profiles ranging from exquisite selectivity to broad promiscuity.In our dataset, which is the first using unmodified GPCRs and Gα proteins (except for Gs), 29% of the receptors coupled to only one family, whereas others displayed more promiscuity by coupling to 2, 3, or 4 families (36%, 25%, and 10%, respectively).

HTR1B (5-hydroxytryptamine receptor 1B) up-regulates the activity of [this protein] by binding.
  Evidence (PMID 35302493; Homo sapiens, HEK-293A cell; Subtype(s): Gi1; Source: Bouvier; Cell line: HEK293T (Bouvier); % of 1' G protein subtype (GproteinDb merged): 99%): This study describes the development and validation of a genetically encoded ebBRET-based biosensor platform allowing live-cell mapping of GPCR-G protein coupling preferences covering 12 heterotrimeric G proteins. Profiling of 100 therapeutically relevant human GPCRs resulted in 1500 pathway-specific concentration-response curves and revealed a great diversity of coupling profiles ranging from exquisite selectivity to broad promiscuity.In our dataset, which is the first using unmodified GPCRs and Gα proteins (except for Gs), 29% of the receptors coupled to only one family, whereas others displayed more promiscuity by coupling to 2, 3, or 4 families (36%, 25%, and 10%, respectively).
  Evidence (PMID 31160049; Homo sapiens, HEK-293A cell; GPCR-Ga dataset): Here we systematically quantified ligand-induced interactions between 148 GPCRs and all 11 unique G alpha subunit C-termini. For each receptor, we probed chimeric G alpha subunit activation via a transforming growth factor-alpha (TGF alpha) shedding response in HEK293 cells lacking endogenous Gq/11- and G12/13- signaling.   We defined positive coupling if any member of the subfamily scored LogRAi ≥ -1 and negative coupling if all of the members scored LogRAi < -1 (Figure 3A-B). ROC analysis gives AUC = 0.78 (Figure S4A) when considering high-confidence known coupling data and suggested a threshold of LogRAi ≥ -1.0 for defining true couplings.   The score associated to this interaction has a LogRAi ≥ -1.0.

HTR1D (5-hydroxytryptamine receptor 1D) up-regulates the activity of [this protein] by binding.
  Evidence (PMID 35302493; Homo sapiens, HEK-293A cell; Subtype(s): Gi1; Source: Bouvier; Cell line: HEK293T (Bouvier); % of 1' G protein subtype (GproteinDb merged): 100%): This study describes the development and validation of a genetically encoded ebBRET-based biosensor platform allowing live-cell mapping of GPCR-G protein coupling preferences covering 12 heterotrimeric G proteins. Profiling of 100 therapeutically relevant human GPCRs resulted in 1500 pathway-specific concentration-response curves and revealed a great diversity of coupling profiles ranging from exquisite selectivity to broad promiscuity.In our dataset, which is the first using unmodified GPCRs and Gα proteins (except for Gs), 29% of the receptors coupled to only one family, whereas others displayed more promiscuity by coupling to 2, 3, or 4 families (36%, 25%, and 10%, respectively).
  Evidence (PMID 31160049; Homo sapiens; GPCR-Ga dataset): Here we systematically quantified ligand-induced interactions between 148 GPCRs and all 11 unique G alpha subunit C-termini. For each receptor, we probed chimeric G alpha subunit activation via a transforming growth factor-alpha (TGF alpha) shedding response in HEK293 cells lacking endogenous Gq/11- and G12/13- signaling.   We defined positive coupling if any member of the subfamily scored LogRAi ≥ -1 and negative coupling if all of the members scored LogRAi < -1 (Figure 3A-B). ROC analysis gives AUC = 0.78 (Figure S4A) when considering high-confidence known coupling data and suggested a threshold of LogRAi ≥ -1.0 for defining true couplings.   The score associated to this interaction has a LogRAi ≥ -1.0.

Regulated entity: GNAI1 (part 3 of 5)
Identifier: P63096
Protein name: Guanine nucleotide-binding protein G(i) subunit alpha-1